Organism: Mus musculus

Ligands in cell-cell communication lists:
- Il7 (Interleukin-7): listed by CellChatDB v2; IL2 signalling; secreted signaling; KEGG: mmu04060

Receptor: Il7r+Il2rg